CaMKK1 (calcium/calmodulin dependent protein kinase kinase 1)
Homo sapiens, iPTMnet

Substrates (phosphorylation sites) (3):
- CAMK1D (calcium/calmodulin dependent protein kinase ID): T180 (UniProt); PMID 12935886
- CAMK4 (calcium/calmodulin dependent protein kinase IV): T200 (UniProt); PMID 15143065
- CAMK1 (calcium/calmodulin dependent protein kinase I): T177 (UniProt); PMID 7641687
